MNXR138261: Divinylprotochlorophyllide vinyl-reductase

Reaction: Divinylprotochlorophyllide a + NADPH = Protochlorophyllide a + NADP(+)
Not balanced or not checked.
Compounds:
- Divinylprotochlorophyllide a (MNXM147096; biggM:dvpchlda)
- NADPH (MNXM738702; chebi:57783), C21H26N7O17P3, charge -4, SMILES NC(=O)C1=CN([C@@H]2O[C@H](COP(=O)([O-])OP(=O)([O-])OC[C@H]3O[C@@H](N4C=NC5=C4N=CN=C5N)[C@H](OP(=O)([O-])[O-])[C@@H]3O)[C@@H](O)[C@H]2O)C=CC1
- Protochlorophyllide a (MNXM163566; biggM:pchlda)
- NADP(+) (MNXM5; chebi:58349), C21H25N7O17P3, charge -3, SMILES NC(=O)C1=CC=C[N+]([C@@H]2O[C@H](COP(=O)([O-])OP(=O)([O-])OC[C@H]3O[C@@H](N4C=NC5=C4N=CN=C5N)[C@H](OP(=O)([O-])[O-])[C@@H]3O)[C@@H](O)[C@H]2O)=C1

The same reaction in each source database:
- BiGG DVPCHLDR (Divinylprotochlorophyllide vinyl-reductase): Nicotinamide adenine dinucleotide phosphate + Protochlorophyllide a = Divinylprotochlorophyllide a + H+ + Nicotinamide adenine dinucleotide phosphate - reduced
